MNXR111303: salicylate,NADPH:oxygen oxidoreductase (5-hydroxylating)

Reaction: H(+) (MNXM1) + salicylate (MNXM730078) + O2 (MNXM735438) + NADPH (MNXM738702) = NADP(+) (MNXM5) + 2,5-dihydroxybenzoate (MNXM850) + H2O (WATER)
Mass and charge balanced.
Compounds:
- H(+) (MNXM1; mnx:PROTON), H, charge 1, SMILES [H+]
- salicylate (MNXM730078; chebi:30762), C7H5O3, charge -1, SMILES O=C([O-])C1=C(O)C=CC=C1
- O2 (MNXM735438; chebi:15379), O2, charge 0, SMILES O=O
- NADPH (MNXM738702; chebi:57783), C21H26N7O17P3, charge -4, SMILES NC(=O)C1=CN([C@@H]2O[C@H](COP(=O)([O-])OP(=O)([O-])OC[C@H]3O[C@@H](N4C=NC5=C4N=CN=C5N)[C@H](OP(=O)([O-])[O-])[C@@H]3O)[C@@H](O)[C@H]2O)C=CC1
- NADP(+) (MNXM5; chebi:58349), C21H25N7O17P3, charge -3, SMILES NC(=O)C1=CC=C[N+]([C@@H]2O[C@H](COP(=O)([O-])OP(=O)([O-])OC[C@H]3O[C@@H](N4C=NC5=C4N=CN=C5N)[C@H](OP(=O)([O-])[O-])[C@@H]3O)[C@@H](O)[C@H]2O)=C1
- 2,5-dihydroxybenzoate (MNXM850; chebi:58044), C7H5O4, charge -1, SMILES O=C([O-])C1=C(O)C=CC(O)=C1
- H2O (WATER; mnx:WATER), H2O, charge 0, SMILES [H]O[H]
EC numbers: 1.14.13.-; 1.14.13.172 (salicylate 5-hydroxylase)

The same reaction in each source database:
- KEGG R07710 (salicylate,NADPH:oxygen oxidoreductase (5-hydroxylating)): Salicylate + NADPH + Oxygen + H+ <=> 2,5-Dihydroxybenzoate + NADP+ + H2O
- ModelSEED rxn07524 (salicylate,NADPH:oxygen oxidoreductase (5-hydroxylating); R07710): NADPH + O2 + H+ + SALC = H2O + NADP + Gentisate
